MNXR166417: reaction in the MetaNetX namespace

Reaction: reduced [NADPH--hemoprotein reductase] + L-dihomomethionine + O2 = oxidized [NADPH--hemoprotein reductase] + N-hydroxy-L-dihomomethionine + H2O
Not balanced or not checked.
Compounds:
- reduced [NADPH--hemoprotein reductase] (MNXM1090405; rheaG:11964)
- L-dihomomethionine (MNXM730703; chebi:134632), C7H15NO2S, charge 0, SMILES CSCCCC[C@H]([NH3+])C(=O)[O-]
- O2 (MNXM735438; chebi:15379), O2, charge 0, SMILES O=O
- oxidized [NADPH--hemoprotein reductase] (MNXM1090406; rheaG:11965)
- N-hydroxy-L-dihomomethionine (MNXM736763; chebi:134664), C7H14NO3S, charge -1, SMILES CSCCCC[C@H](NO)C(=O)[O-]
- H2O (WATER; mnx:WATER), H2O, charge 0, SMILES [H]O[H]

The same reaction in each source database:
- Rhea 25682: L-dihomomethionine + reduced [NADPH--hemoprotein reductase] + O2 = N-hydroxy-L-dihomomethionine + oxidized [NADPH--hemoprotein reductase] + H2O + 2 H(+)
